Organisms with evidence: Streptomyces antibioticus
Source: MetaCyc
The source copy stores no step order; order and directions below are inferred from shared metabolites.

Reactions in order:
1. acetyl-CoA + 6 (S)-methylmalonyl-CoA + 6 NADPH + 12 H+ => 8,8a-deoxyoleandolide + 6 CO2 + 7 coenzyme A + H2O + 6 NADP+ (EC 2.3.1.-)
   enzyme: 8,8a-deoxyoleandolide synthase [Streptomyces antibioticus], encoded by oleA1 (Q9KIV4) + oleA2 (Q9KIV3) + oleA3 (Q07017)
2. 8,8a-deoxyoleandolide + oxygen => oleandolide + H2O (EC 1.14.13.-)
   enzyme: 8,8a-deoxyoleandolide monooxygenase [Streptomyces antibioticus], encoded by oleP (Q59819)
3. oleandolide + dTDP-L-olivose => L-olivosyl-oleandolide + dTDP + H+ (EC 2.4.1.-)
   enzyme: oleandolide olivosyltransferase [Streptomyces antibioticus], encoded by oleG2 (O87831)
4. S-adenosyl-L-methionine + L-olivosyl-oleandolide => S-adenosyl-L-homocysteine + L-oleandrosyl-oleandolide + H+ (EC 2.1.1.239)
   enzyme: L-olivosyl-oleandolide 3-O-methyltransferase [Streptomyces antibioticus], encoded by oleY (O87833); cofactors: Co2+
5. dTDP-D-desosamine + L-oleandrosyl-oleandolide => oleandomycin + dTDP + H+ (EC 2.4.1.-)
   enzyme: L-oleandrosyl-oleandolide desosaminyltransferase [Streptomyces antibioticus], encoded by oleG1 (O87830)

Genes (7): oleA1, oleA2, oleA3, oleP, oleG2, oleY, oleG1

This is the pathway oleandomycin biosynthesis

Identifier: PWY-6971
Pathway class: Macrolide Antibiotic Biosynthesis
Expected taxonomic range: Bacteria
